Metabolism

Organism: Gallus gallus
Source: Reactome R-GGA-1660598; GO: small molecule metabolic process (GO:0044281)

Cellular metabolic processes generate energy through the oxidation of molecules consumed in the diet and mediate the synthesis of diverse essential molecules not taken in the diet as well as the inactivation and elimination of toxic ones generated endogenously or present in the extracellular environment. The processes of energy metabolism can be classified into two groups according to whether they involve carbohydrate-derived or lipid-derived molecules, and within each group it is useful to distinguish processes that mediate the breakdown and oxidation of these molecules to yield energy from ones that mediate their synthesis and storage as internal energy reserves. Synthetic reactions are conveniently grouped by the chemical nature of the end products, such as nucleotides, amino acids and related molecules, and porphyrins. Detoxification reactions (biological oxidations) are likewise conveniently classified by the chemical nature of the toxin.
At the same time, all of these processes are tightly integrated. Intermediates in reactions of energy generation are starting materials for biosyntheses of amino acids and other compounds, broad-specificity oxidoreductase enzymes can be involved in both detoxification reactions and biosyntheses, and hormone-mediated signaling processes function to coordinate the operation of energy-generating and energy-storing reactions and to couple these to other biosynthetic processes.
Annotations to date for Gallus gallus center on the steps of carbohydrate and pyruvate metabolism and the TCA cycle, specific aspects of amino acid and nucleotide metabolism, lipid biosynthesis (sphingolipid metabolism), and heme biosynthesis.

Contains the pathways:
- The tricarboxylic acid cycle
- Nucleotide metabolism
- Carbohydrate metabolism
- Amino acid metabolism
- Lipid metabolism
- Pyruvate metabolism
- Heme synthesis

Genes (sub-pathways included) (57): ACO2, ADSL, ADSS2, AIRC, ALAS1, ALAS2, ALDOB, ALDOC, ASL1, ASL2, ATIC, BSG, CS, DEGS1, ENO1, ENO2, ENO3, FBP1, FBP2, FECH, GAPDH, GART, GOT1, GOT2, HK1, HK2, LDHA, LDHB, MDH1, MDH2, NT5C2, OTC, PCK1, PCK2, PGAM1, PGK, PKM, PPAT, PYC, RCJMB04_19n23, RCJMB04_1g10, RCJMB04_23c2, RCJMB04_32c16, RCJMB04_32o10, RCJMB04_6c2, RCJMB04_8j12, SDHA, SDHB, SLC16A3, SLC2A1, SLC2A2, SLC2A3, TPI1, Unknown, XDH, pfk, pgi